Drug: Clindamycin phosphate and tretinoin
KEGG drug D11084
Also called: Veltin (TN); Ziana (TN)

## Properties
- Component: (Clindamycin phosphate | Clindamycin phosphate hydrate), Tretinoin

## Efficacy
- Anti-acne

## Diseases
- Acne vulgaris

## Classification
- Anatomical Therapeutic Chemical (ATC) classification > D DERMATOLOGICALS > D10 ANTI-ACNE PREPARATIONS > D10A ANTI-ACNE PREPARATIONS FOR TOPICAL USE > D10AD Retinoids for topical use in acne > D10AD51 Tretinoin, combinations
- Anatomical Therapeutic Chemical (ATC) classification > D DERMATOLOGICALS > D10 ANTI-ACNE PREPARATIONS > D10A ANTI-ACNE PREPARATIONS FOR TOPICAL USE > D10AF Antiinfectives for treatment of acne > D10AF51 Clindamycin, combinations
- USP drug classification > Dermatological Agents > Acne and Rosacea Agents > Acne and Rosacea Agents, Combinations > Clindamycin Phosphate/ Tretinoin

## Comment
- ATC code: D10AD51 D10AF51
- Product: D11084<US>

## Cross-references
- CAS: 337954-93-5
- PubChem: 375581031
